Gene cluster studied by experiment.
Organism: Corynebacterium alkanolyticum
Genome: KM066603, 110-6942
Loci: xylHEFGD
Evidence: enzyme activity assay, enzyme kinetic analysis
PMID: 25862223

Genes in order:

xylH, 110-1153 (-): transcription factor, LacI,DBD-SUPERFAMILY + 0036955
xylE, 1342-2619 (+): signal transduction protein, SBP_bac_1
xylF, 2628-3620 (+): transporter, TC 3.A.1.1.25
xylG, 3617-4510 (+): transporter, TC 3.A.1.1.41
xylD, 4537-6942 (+): CAZyme, GH3

The entry described above is arabinoxylan degradation locus of Corynebacterium alkanolyticum (PUL0597).